Ortholog: cytochrome c oxidase associated subunit FA4L3
KEGG ortholog K29037
Symbol: COXFA4L3

[Functional classification]
* KEGG Orthology (KO) > Brite Hierarchies > Protein families: genetic information processing > Mitochondrial biogenesis
* Mitochondrial biogenesis > Mitochondrial quality control factors > Mitochondrial respiratory chain complex assembly factors > Complex-IV assembly factors

[Genes in model organisms]
* Homo sapiens (human): COXFA4L3
* Mus musculus (house mouse): Coxfa4l3
* Rattus norvegicus (rat): Cxh15orf48, Coxfa4l3
* Danio rerio (zebrafish): coxfa4l3

[References]
* Lee CQE et al. Coding and non-coding roles of MOCCI (C15ORF48) coordinate to regulate host inflammation and immunity. Nat Commun 12:2130 (2021) PMID:33837217
